Reaction: NADP(+) (MNXM5) + n-Alkanal (MNXM726976) = Alk-2-enal (MNXM729146) + NADPH (MNXM738702)
Not balanced or not checked.
Compounds:
- NADP(+) (MNXM5; chebi:58349), C21H25N7O17P3, charge -3, SMILES NC(=O)C1=CC=C[N+]([C@@H]2O[C@H](COP(=O)([O-])OP(=O)([O-])OC[C@H]3O[C@@H](N4C=NC5=C4N=CN=C5N)[C@H](OP(=O)([O-])[O-])[C@@H]3O)[C@@H](O)[C@H]2O)=C1
- n-Alkanal (MNXM726976; keggC:C15596)
- Alk-2-enal (MNXM729146; keggC:C15597)
- NADPH (MNXM738702; chebi:57783), C21H26N7O17P3, charge -4, SMILES NC(=O)C1=CN([C@@H]2O[C@H](COP(=O)([O-])OP(=O)([O-])OC[C@H]3O[C@@H](N4C=NC5=C4N=CN=C5N)[C@H](OP(=O)([O-])[O-])[C@@H]3O)[C@@H](O)[C@H]2O)C=CC1

The same reaction in each source database:
- KEGG: n-Alkanal + NADP+ <=> Alk-2-enal + NADPH + H+

Names: n-alkanal:NADP+ 2-oxidoreductase; 2-alkenal reductase (NADP(+)); 2-alkenal reductase [NAD(P)(+)]
EC numbers: 1.3.1.102 (2-alkenal reductase (NADP(+))); 1.3.1.74 (2-alkenal reductase [NAD(P)(+)])
Source identifiers: KEGG R07350
MetaNetX MNXR149882
